MNXR170072: reaction in the MetaNetX namespace

Reaction: a 2-acyl-sn-glycero-3-phosphocholine (MNXM1108087) + hexanoate (MNXM1653) = 1-hexanoyl-2-acyl-sn-glycero-3-phosphocholine (MNXM742102) + H2O (WATER)
Not balanced or not checked.

The same reaction in each source database:
- Rhea 53496: 1-hexanoyl-2-acyl-sn-glycero-3-phosphocholine + H2O = hexanoate + a 2-acyl-sn-glycero-3-phosphocholine + H(+)
